EC 2.3.1.145: piperidine N-piperoyltransferase

Class: Transferases (EC 2.-.-.-) > Acyltransferases (EC 2.3.-.-) > Transferring groups other than amino-acyl groups (EC 2.3.1.-)
Reaction catalysed:
- piperidine + (E,E)-piperoyl-CoA = piperine + CoA + H(+)
Rhea reactions: piperidine + (E,E)-piperoyl-CoA = piperine + CoA + H(+) (RHEA:14561)
Comments:
- Pyrrolidine and 3-pyrroline can also act as acceptors, more slowly.
Pathways recorded on its proteins:
- Aromatic compound metabolism (2)

Swiss-Prot proteins (2 in 1 organisms):
- Piper nigrum (Black pepper): PAS (P0DO57), PS (P0DO56)
